Organism: Pseudomonas syringae pv. tomato (strain ATCC BAA-871 / DC3000)

Member: Ureidoglycolate lyase, gene allA (PSPTO_3669), UniProt Q87YX3, EC 4.3.2.3
  (S)-ureidoglycolate = urea + glyoxylate [RHEA:11304]
  Cofactors: Ni(2+)
  Evidence for the pathway: by sequence model

Sub-pathway: (S)-ureidoglycolate from allantoate (aminidohydrolase route)
Step 1 of 1: Probable allantoicase, gene alc (PSPTO_3668), UniProt Q87YX4, EC 3.5.3.4
  allantoate + H2O = (S)-ureidoglycolate + urea [RHEA:11016]
  Evidence for the pathway: by sequence model

Pathway: (S)-allantoin degradation (nitrogen metabolism) in Pseudomonas syringae pv. tomato (strain ATCC BAA-871 / DC3000).
